# LexA regulon

Organism: Corynebacterium amycolatum SK46
Source: RegPrecise 3
Regulator type: Transcription factor
Regulation mode: repressor
Size: 19 genes in 11 operons
Method: comparative genomics reconstruction; positions are relative to the first gene's start codon

Regulated operons:
Operon cg2683
  Sites: TCGGAAAAAAGTTCGA at -134 (score 4); TCGAATGGGTGTACGA at -91 (score 4.9)
  cg2683 (CORAM0001_1381): Conserved hypothetical protein
Operon helZ-cg1317-sbcD-sbcC
  Site: TCGAACACGCGTGCTA at -141 (score 5.2)
  helZ (CORAM0001_0623): SNF2 family DNA/RNA helicase
  cg1317 (CORAM0001_0624): SWF/SNF family helicase
  sbcD (CORAM0001_0625): DNA repair exonuclease SbcD
  sbcC (CORAM0001_0626): ATPase involved in DNA repair
Operon cg0713-dinP
  Site: TCGAACGTACGTGCTA at -89 (score 5)
  cg0713 (CORAM0001_0278): Conserved hypothetical protein
  dinP (CORAM0001_0279): DNA polymerase IV
Operon cg2683
  Site: TCGAATGGGTGTGCGA at -89 (score 5.1)
  cg2683 (CORAM0001_0220): Conserved hypothetical protein
Operon recA-recX
  Site: TCGAACAGGGTTTCGC at -140 (score 4)
  recA (CORAM0001_0838): Recombination protein RecA
  recX (CORAM0001_0839): Recombination regulator RecX
Operon uvrA
  Site: CTGAACACATGTGCGA at -79 (score 4.5)
  uvrA (CORAM0001_1690): Excinuclease ABC, subunit A
Operon cg2381
  Site: TCGAACAGATGTGCGA at -123 (score 5.5)
  cg2381 (CORAM0001_1116): Conserved hypothetical protein
Operon dnaE2
  Site: TCGAAAATACGTTTGA at -49 (score 4.8)
  dnaE2 (CORAM0001_0285): Error-prone DNA polymerase
Operon lexA
  Site: TCAAACGACTGTTCGA at -227 (score 4.4)
  lexA (CORAM0001_0857): SOS-response repressor LexA
Operon modC-blt
  Site: TCGAATGGATGTTCGA at -101 (score 5.2)
  modC (CORAM0001_0615): Modification methylase NgoMIV (EC 2.1.1.37)
  blt (CORAM0001_0617): Predicted permease
Operon ruvC-ruvA-ruvB
  Site: ACAAACAGCTGTTCGA at -63 (score 4.1)
  ruvC (CORAM0001_2122): Crossover junction endodeoxyribonuclease RuvC (EC 3.1.22.4)
  ruvA (CORAM0001_2123): Holliday junction DNA helicase (EC 3.6.4.12) motor protein
  ruvB (CORAM0001_2124): holliday junction DNA helicase RuvB (EC 3.6.4.12)

Biological process: SOS response
Effector: DNA damage
Regulator family: LexA
Regulator locus tag: CORAM0001_0857
Regulog: LexA - Corynebacteriaceae
